Curated chemical-gene interactions, Comparative Toxicogenomics Database
Organism: Rattus norvegicus

The compound results in decreased expression of protein:
- Fshb (PMID 17638707)

Interactions in context:
- the compound inhibits the reaction [[Morphine co-treated with Naloxone] results in increased expression of FOS protein] (PMID 22590628)
- [the compound co-treated with JNJ 10397049] results in decreased expression of FSHB protein (PMID 17638707)
- the compound inhibits the reaction [HCRT protein results in increased expression of HCRTR1 mRNA] (PMID 22749989)
- the compound binds to and results in decreased activity of HCRTR1 protein (PMID 17638707, 19737591)
- [the compound binds to and results in decreased activity of HCRTR1 protein] inhibits the reaction [Amphetamine results in increased secretion of Dopamine] (PMID 19737591)
- [the compound co-treated with JNJ 10397049] results in decreased expression of LHB protein (PMID 17638707)

Compound: 1-(2-methylbenzoxazol-6-yl)-3-(1,5)naphthyridin-4-yl urea (MeSH C420062)
